RHEA:76695: (15S)-hydroperoxy-(5Z,8Z,11Z,13E)-eicosatetraenoate + 2 glutathione = (15S)-hydroxy-(5Z,8Z,11Z,13E)-eicosatetraenoate + glutathione disulfide + H2O

Left side:
- (15S)-hydroperoxy-(5Z,8Z,11Z,13E)-eicosatetraenoate [15(S)-HPETE(1−)]: CHEBI:57446; formula C20H31O4, charge -1; SMILES CCCCC[C@@H](/C=C/C=C\C/C=C\C/C=C\CCCC(=O)[O-])OO
- 2 x glutathione [glutathionate(1−)]: CHEBI:57925; formula C10H16N3O6S, charge -1; SMILES [NH3+][C@@H](CCC(=O)N[C@@H](CS)C(=O)NCC(=O)[O-])C(=O)[O-]
Right side:
- (15S)-hydroxy-(5Z,8Z,11Z,13E)-eicosatetraenoate [15(S)-HETE(1−)]: CHEBI:57409; formula C20H31O3, charge -1; SMILES CCCCC[C@H](O)/C=C/C=C\C/C=C\C/C=C\CCCC(=O)[O-]
- glutathione disulfide [glutathione disulfide(2−)]: CHEBI:58297; formula C20H30N6O12S2, charge -2; SMILES [NH3+][C@@H](CCC(=O)N[C@@H](CSSC[C@H](NC(=O)CC[C@H]([NH3+])C(=O)[O-])C(=O)NCC(=O)[O-])C(=O)NCC(=O)[O-])C(=O)[O-]
- H2O [water]: CHEBI:15377; formula H2O, charge 0; SMILES O
Reaction SMILES (left to right): CCCCC[C@@H](/C=C/C=C\C/C=C\C/C=C\CCCC(=O)[O-])OO.[NH3+][C@@H](CCC(=O)N[C@@H](CS)C(=O)NCC(=O)[O-])C(=O)[O-].[NH3+][C@@H](CCC(=O)N[C@@H](CS)C(=O)NCC(=O)[O-])C(=O)[O-]>>CCCCC[C@H](O)/C=C/C=C\C/C=C\C/C=C\CCCC(=O)[O-].[NH3+][C@@H](CCC(=O)N[C@@H](CSSC[C@H](NC(=O)CC[C@H]([NH3+])C(=O)[O-])C(=O)NCC(=O)[O-])C(=O)NCC(=O)[O-])C(=O)[O-].[H]O[H]
Status: approved, chemically balanced.
Gene Ontology function: GO:0047066 phospholipid-hydroperoxide glutathione peroxidase activity
Cross-references: Reactome R-HSA-2161791.4
Specific form of: a hydroperoxy polyunsaturated fatty acid + 2 glutathione = a hydroxy polyunsaturated fatty acid + glutathione disulfide + H2O (RHEA:19057)

Enzymes curated in Swiss-Prot (28 proteins, 12 organisms):
- Homo sapiens (Human): GPX1, Glutathione peroxidase 1 (P07203; physiological direction left-to-right; experimental; PMID:36608588); GPX2, Glutathione peroxidase 2 (P18283; physiological direction left-to-right; experimental; PMID:36608588); GPX4, Phospholipid hydroperoxide glutathione peroxidase GPX4 (P36969; physiological direction left-to-right; experimental; PMID:36608588)
- Bos taurus (Bovine): GPX1, Glutathione peroxidase 1 (P00435; physiological direction left-to-right; by similarity); GPX4, Phospholipid hydroperoxide glutathione peroxidase (Q9N2J2; physiological direction left-to-right; by similarity)
- Callithrix jacchus (White-tufted-ear marmoset) (Simia Jacchus): GPX2, Glutathione peroxidase 2 (Q0EF98; physiological direction left-to-right; by similarity); GPX1, Glutathione peroxidase 1 (Q0EF99; physiological direction left-to-right; by similarity); GPX4, Phospholipid hydroperoxide glutathione peroxidase (Q32QL6; physiological direction left-to-right; by similarity)
- Hylobates lar (Lar gibbon) (White-handed gibbon): GPX4, Phospholipid hydroperoxide glutathione peroxidase (Q4AEH1; physiological direction left-to-right; by similarity); GPX2, Glutathione peroxidase 2 (Q4AEH9; physiological direction left-to-right; by similarity)
- Macaca fuscata fuscata (Japanese macaque): GPX4, Phospholipid hydroperoxide glutathione peroxidase (Q4AEH0; physiological direction left-to-right; by similarity); GPX2, Glutathione peroxidase 2 (Q4AEH8; physiological direction left-to-right; by similarity); GPX1, Glutathione peroxidase 1 (Q865R2; physiological direction left-to-right; by similarity)
- Mus musculus (Mouse): Gpx4, Phospholipid hydroperoxide glutathione peroxidase GPX4 (O70325; physiological direction left-to-right; by similarity); Gpx1, Glutathione peroxidase 1 (P11352; physiological direction left-to-right; by similarity); Gpx2, Glutathione peroxidase 2 (Q9JHC0; physiological direction left-to-right; by similarity)
- Oryctolagus cuniculus (Rabbit): GPX1, Glutathione peroxidase 1 (P11909; physiological direction left-to-right; by similarity)
- Pan troglodytes (Chimpanzee): GPX1, Glutathione peroxidase 1 (Q0EFA0; physiological direction left-to-right; by similarity)
- Pongo pygmaeus (Bornean orangutan): GPX4, Phospholipid hydroperoxide glutathione peroxidase (Q4AEH2; physiological direction left-to-right; by similarity); GPX2, Glutathione peroxidase 2 (Q4AEI0; physiological direction left-to-right; by similarity); GPX1, Glutathione peroxidase 1 (Q4AEI3; physiological direction left-to-right; by similarity)
- Rattus norvegicus (Rat): Gpx1, Glutathione peroxidase 1 (P04041; physiological direction left-to-right; by similarity); Gpx4, Phospholipid hydroperoxide glutathione peroxidase (P36970; physiological direction left-to-right; by similarity); Gpx2, Glutathione peroxidase 2 (P83645; physiological direction left-to-right; by similarity)
- Sapajus apella (Brown-capped capuchin) (Cebus apella): GPX2, Glutathione peroxidase 2 (Q4AEH7; physiological direction left-to-right; by similarity); GPX1, Glutathione peroxidase 1 (Q4AEI1; physiological direction left-to-right; by similarity)
- Sus scrofa (Pig): GPX4, Phospholipid hydroperoxide glutathione peroxidase (P36968; physiological direction left-to-right; by similarity); GPX1, Glutathione peroxidase 1 (Q8MJ14; physiological direction left-to-right; by similarity)

Literature: PMID:36608588
